Pathway figure: MR Study Design Assessing the Impact of Education on HFTwo-step analysis process was employed in this MR study
Paper: Educational Attainment as the Primary Socioeconomic Determinant of Heart Failure. Min Ye, et al. JACC Adv. 2025 Nov;4(11). PMC12593600, F1

Caption: MR Study Design Assessing the Impact of Education on HFTwo-step analysis process was employed in this MR study. In step 1, we evaluated the causal relationships of various SES factors (education, income, and TDI), intelligence, and cognitive function with HF outcomes using UVMR and MVMR. This step revealed that among these factors, only education had an independent causal effect on HF outcomes, even after adjusting for income, TDI, intelligence, and cognitive function. In step 2, we conducted a 2-step MR analysis to identify potential mediators (N = 88), including common lifestyle factors and various diseases, and quantified their mediation proportions in the causal pathway linking education with HF outcomes. BMI = body mass index; BWMR = Bayesian-weighted Mendelian randomization; COPD = chronic obstructive pulmonary disease; HF = heart failure; IVW = inverse-variance weighted; MR = Mendelian randomization; MV-IVW = multivariable inverse-variance weighted; MVMR = multivariable Mendelian randomization; NAFLD = nonalcoholic fatty liver disease; SES = socioeconomic status; TDI = Townsend deprivation index; UVMR = univariable Mendelian randomization; WHR = waist-to-hip ratio
